# Metallothionein-1F (gene MT1F, UniProt P04733, HMDBP10886, locus 16q13); also called MT-1F, MT-IF, Metallothionein-IF

Organism: Homo sapiens
General function: Involved in metal ion binding
Specific function: Metallothioneins have a high content of cysteine residues that bind various heavy metals; these proteins are transcriptionally regulated by both heavy metals and glucocorticoids
Domains: Metallothio (PF00131)

## Associated metabolites
Cadmium

## Gene Ontology
Function: ion binding; cation binding; metal ion binding; binding

## References
PMID 15489334, PMID 2581970, PMID 3023827, PMID 2444457